# Angiogenin-PRI complex

Organism: Homo sapiens
Source: CORUM
Purification: ion exchange chromatography
Reference: PMID 3470787

Subunits (2):
- ANG (angiogenin): Angiogenin
- RNH1 (ribonuclease/angiogenin inhibitor 1): Ribonuclease inhibitor

Functions: regulation of angiogenesis
